L-sorbosone 1,4-lactone (cpd25544) in ModelSEED biochemistry

formula C6H10O6, charge 0, mass 178.0; SMILES O=C1OC(C(O)CO)C(O)C1O; InChIKey SXZYCXMUPBBULW-UHFFFAOYSA-N

Synonyms: L-sorbosone furanose form

MetaCyc CPD-9055

Formed in:
- L-Sorbosone <=> L-sorbosone 1,4-lactone (rxn25142)
- L-sorbosone 1,4-lactone [outside] <=> L-sorbosone 1,4-lactone [inside] (rxn29435)
- H+ [outside] + L-sorbosone 1,4-lactone [outside] <=> H+ [inside] + L-sorbosone 1,4-lactone [inside] (rxn29604)
- H2O [inside] + ATP [inside] + L-sorbosone 1,4-lactone [outside] => ADP [inside] + Phosphate [inside] + H+ [inside] + L-sorbosone 1,4-lactone [inside] (rxn29756)
Consumed in:
- Acceptor + L-sorbosone 1,4-lactone <=> L-Ascorbate + H+ + Donor-H2 (rxn25143)